A biochemical reaction

Equation:
2'-Deoxyinosine 5'-phosphate + H2O <=> Deoxyinosine + Orthophosphate

Compounds:
  H2O (C00001, H2O)
  Orthophosphate (C00009, H3PO4)
  Deoxyinosine (C05512, C10H12N4O4)
  2'-Deoxyinosine 5'-phosphate (C06196, C10H13N4O7P)

Substrate-product pairs:
  Deoxyinosine / 2'-Deoxyinosine 5'-phosphate (RC00017)

Pathways:
  Nucleotide metabolism (map01232)

This reaction is dIMP phosphohydrolase.
KEGG reaction R12958

Enzymes:
  5'-nucleotidase (EC 3.1.3.5)
  5'-deoxynucleotidase (EC 3.1.3.89)

Orthologs:
  5'-nucleotidase (K01081): human NT5C1B-RDH14, NT5C3B, NT5C2, NT5DC4, NT5C, NT5E, NT5C3A, NT5M, NT5C1A, NT5C1B
  5'-nucleotidase (nagD, K02566): E. coli umpH
  5'/3'-nucleotidase (surE, K03787): Arabidopsis AT1G72880, AT4G14930; E. coli umpG
  5'-nucleotidase (yfdR, K06952): E. coli yfdR
  5'-deoxynucleotidase (YGK1, HDDC2, K07023): human HDDC2; budding yeast YBR242W, YGK1; Arabidopsis AT1G26160, AT2G23820
  2',3'-cyclic-nucleotide 2'-phosphodiesterase / 3'-nucleotidase / 5'-nucleotidase (yfkN, K08693)
  5'-deoxynucleotidase (yfbR, K08722): E. coli yfbR
  5'-nucleotidase / UDP-sugar diphosphatase (ushA, K11751): E. coli ushA
  5'-nucleotidase (NT5E, CD73, K19970): human NT5E
